LSB1 (SGD:S000003368)
Organism: Saccharomyces cerevisiae S288C
Type: Gene Ontology causal activity model

Annotated activities:
- LSB1 acts in negative regulation of Arp2/3 complex-mediated actin nucleation [physical interaction: PMID 23577202]
Other statements:
- LSB1 (located in actin cortical patch) [direct assay: PMID 23577202]
- LSB1 (located in cytoplasm) [high throughput direct assay: PMID 11914276]
- LSB1 (located in nucleus) [high throughput direct assay: PMID 14562095]